Reactions recorded in ECMDB (Escherichia coli K-12 MG1655)

Hydrogen ion + PS(18:1(9Z)/16:0) => Carbon dioxide + PE(18:1(9Z)/15:0) (PW_R003912)
Hydrogen ion + PS(19:iso/15:0cyclo) => PE(19:iso/15:0cyclo) + Carbon dioxide (PW_R003915)
PS(16:0/16:0) + Hydrogen ion => PE(16:0/15:0) + Carbon dioxide (PW_R003919)
PS(16:0/14:1(9Z)) + Hydrogen ion => PE(15:0/15:0) + Carbon dioxide (PW_R003921)
PS(17:0/16:0) + Hydrogen ion => PE(15:0/17:0cycw7c) + Carbon dioxide (PW_R003925)
PS(15:0/19:iso) + Hydrogen ion => PE(15:0/19:iso) + Carbon dioxide (PW_R003929)
PS(15:0/19:iso) + Hydrogen ion => PE(15:0/18:1(9Z)) + Carbon dioxide (PW_R003941)
PS(16:0/16:0) + Hydrogen ion => PE(15:0/16:0) + Carbon dioxide (PW_R003964)
Choline + NAD => Betaine aldehyde + Hydrogen ion + NADH (PMID 21988831)
PS(16:0/16:1(9Z)) + Hydrogen ion => PE(15:0/16:1(9Z)) + Carbon dioxide (PW_R003967)
PS(14:0/16:0) + Hydrogen ion => PE(15:0/14:0) + Carbon dioxide (PW_R004044)
PS(19:iso/15:0) + Hydrogen ion => PE(19:iso/15:0) + Carbon dioxide (PW_R004056)
PS(18:0/14:0) + Hydrogen ion => PE(18:0/16:0) + Carbon dioxide (PW_R004063)
PS(16:0/18:0) + Hydrogen ion => PE(16:0/18:0) + Carbon dioxide (PW_R004082)
PS(16:0/18:0) + Hydrogen ion => PE(14:0/20:0) + Carbon dioxide (PW_R004098)
PS(16:0/18:1(9Z)) + Hydrogen ion => PE(16:0/18:1(9Z)) + Carbon dioxide (PW_R004099)
PS(14:0/19:iso) + Hydrogen ion => PE(14:0/19:iso) + Carbon dioxide (PW_R004151)
Betaine aldehyde + Water + NADP => Betaine + 2 Hydrogen ion + NADPH (R02566; PMID 21988831)
PS(16:0/17:0) + Hydrogen ion => PE(15:0/17:0cycw7c) + Carbon dioxide (PW_R004153)
PS(16:1(9Z)/17:0) + Hydrogen ion => PE(16:1(9Z)/17:0) + Carbon dioxide (PW_R004166)
PS(18:0/18:0) + Hydrogen ion => PE(18:0/17:0cycw7c) + Carbon dioxide (PW_R004178)
PS(18:0/20:0) + Hydrogen ion => PE(19:iso/19:0cycv8c) + Carbon dioxide (PW_R004298)
PS(14:0/14:1(9Z)) + Hydrogen ion => PE(14:0/15:0) + Carbon dioxide (PW_R004353)
PS(16:0/10:0(3-OH)) + Hydrogen ion => PE(16:0/10:0(3-OH)) + Carbon dioxide (PW_R004685)
PS(16:0/12:0(3-OH)) + Hydrogen ion => PE(16:0/12:0(3-OH)) + Carbon dioxide (PW_R004689)
PS(16:1(9Z)/10:0(3-OH)) + Hydrogen ion => PE(16:1(9Z)/10:0(3-OH)) + Carbon dioxide (PW_R004702)
Betaine aldehyde + Water + NAD <=> Betaine + 2 Hydrogen ion + NADH (R02565; PMID 22102590, 21988831)
PS(16:1(9Z)/12:0(3-OH)) + Hydrogen ion => PE(16:1(9Z)/12:0(3-OH)) + Carbon dioxide (PW_R004706)
PS(16:1(9Z)/18:0) + Hydrogen ion => PE(16:1(9Z)/18:0) + Carbon dioxide (PW_R004710)
PS(18:0/14:0) + Hydrogen ion => PE(18:0/14:0) + Carbon dioxide (PW_R004721)
PS(18:0/16:0) + Hydrogen ion => PE(18:0/16:0) + Carbon dioxide (PW_R004727)
PS(18:0/16:1(9Z)) + Hydrogen ion => PE(18:0/16:1(9Z)) + Carbon dioxide (PW_R004731)
PS(18:0/18:1(9Z)) + Hydrogen ion => PE(18:0/18:1(9Z)) + Carbon dioxide (PW_R004739)
PS(18:1(9Z)/10:0(3-OH)) + Hydrogen ion => PE(18:1(9Z)/10:0(3-OH)) + Carbon dioxide (PW_R004743)
PS(18:1(9Z)/14:0) + Hydrogen ion => PE(18:1(9Z)/14:0) + Carbon dioxide (PW_R004748)
PS(18:1(9Z)/16:0) + Hydrogen ion => PE(18:1(9Z)/16:0) + Carbon dioxide (PW_R004752)
Methylisocitric acid <=> Pyruvic acid + Succinic acid (R00409; PMID 21988831)
PS(18:1(9Z)/16:1(9Z)) + Hydrogen ion => PE(18:1(9Z)/16:1(9Z)) + Carbon dioxide (PW_R004755)
PS(19:iso/10:0) + Hydrogen ion => PE(19:iso/10:0) + Carbon dioxide (PW_R004774)
PS(16:0/19:iso) + Hydrogen ion => PE(16:0/19:iso) + Carbon dioxide (PW_R004776)
PS(18:1(9Z)/12:0(3-OH)) + Hydrogen ion => PE(18:1(9Z)/12:0(3-OH)) + Carbon dioxide (PW_R004780)
PS(19:iso/12:0) + Hydrogen ion => PE(19:iso/12:0) + Carbon dioxide (PW_R004782)
PS(10:0(3-OH)/10:0(3-OH)) + Hydrogen ion => PE(10:0(3-OH)/10:0(3-OH)) + Carbon dioxide (PW_R004805)
PS(10:0(3-OH)/10:0) + Hydrogen ion => PE(10:0(3-OH)/10:0) + Carbon dioxide (PW_R004808)
PS(10:0(3-OH)/10:0) + Hydrogen ion => Carbon dioxide + PE(10:0/10:0) (PW_R004810)
PS(10:0/10:0(3-OH)) + Hydrogen ion => PE(10:0/10:0(3-OH)) + Carbon dioxide (PW_R004814)
PS(10:0(3-OH)/12:0(3-OH)) + Hydrogen ion => PE(10:0(3-OH)/12:0(3-OH)) + Carbon dioxide (PW_R004816)
Water + Oxalacetic acid + Propionyl-CoA <=> Methylcitric acid + Coenzyme A + Hydrogen ion + (2S,3S)-2-hydroxybutane-1,2,3-tricarboxylate (R00931; PMID 21988831)
PS(10:0(3-OH)/12:0) + Hydrogen ion => PE(10:0(3-OH)/12:0) + Carbon dioxide (PW_R004819)
PS(10:0(3-OH)/12:0) + Hydrogen ion => PE(10:0/12:0) + Carbon dioxide (PW_R004820)
PS(10:0/12:0(3-OH)) + Hydrogen ion => PE(10:0/12:0(3-OH)) + Carbon dioxide (PW_R004823)
PS(10:0(3-OH)/14:0(3-OH)) + Hydrogen ion => PE(10:0(3-OH)/14:0(3-OH)) + Carbon dioxide (PW_R004825)
PS(10:0(3-OH)/14:0) + Hydrogen ion => PE(10:0(3-OH)/14:0) + Carbon dioxide (PW_R004827)
PS(10:0(3-OH)/14:0) + Hydrogen ion => PE(10:0/14:0) + Carbon dioxide (PW_R004829)
PS(10:0/14:0(3-OH)) + Hydrogen ion => PE(10:0/14:0(3-OH)) + Carbon dioxide (PW_R004832)
PS(10:0(3-OH)/15:0) + Hydrogen ion => PE(10:0(3-OH)/15:0) + Carbon dioxide (PW_R004837)
PS(10:0(3-OH)/15:0cyclo) + Hydrogen ion => PE(10:0(3-OH)/15:0cyclo) + Carbon dioxide (PW_R004839)
PS(10:0(3-OH)/15:0cyclo) + Hydrogen ion => PE(10:0/15:0) + Carbon dioxide (PW_R004840)
Methylcitric acid + (2S,3S)-2-hydroxybutane-1,2,3-tricarboxylate <=> Cis-2-Methylaconitate + Water (R04424; PMID 21988831)
PS(10:0(3-OH)/16:0) + Hydrogen ion => PE(10:0(3-OH)/16:0) + Carbon dioxide (PW_R004843)